Compound: Norfloxacin
KEGG compound C06687

## Properties
  Formula: C16H18FN3O3
  Exact mass: 319.1332
  Mol weight: 319.33

## Pathways
  ABC transporters (map02010)

## Classification
  Compounds with biological roles > Antibiotics > Quinolones > Fluoroquinolones

## Comment
  Same as: D00210

## Cross-references
  CAS: 70458-96-7
  PubChem: 8912
  NIKKAJI: J1.144D
